A pathway in Homo sapiens.

Steps of the pathway (the order is not curated; it follows the arrows of the diagram):
1. TSHR leads to GNAS {GTP}
2. TSHR leads to SRC {p} (dashed line)
3. TSHR leads to GNAI2 {GTP}
4. TSHR leads to GNAI1 {GTP}
5. TSHR leads to GNA12 {GTP}
6. TSHR leads to GNAQ {GTP}
7. TSHR leads to JAK1 {P}
8. TSHR leads to GNAI3 {GTP}
9. TSHR leads to PIK3R1 {P}
10. TSHR leads to GNA13 {GTP}
11. TSHR leads to GNAO1 {GTP}
12. TSHR leads to SCRIB
13. TSHR leads to JAK2 {P}
14. TSHR leads to STAT3 {P}
15. TSHR leads to PDE4D {P} (dashed line)
16. TSHR leads to STAT1 {P} (dashed line)
17. GNAS {GTP} leads to GNB1
18. GNAS {GTP} leads to ADCY3 (dashed line)
19. GNAS {GTP} leads to ADCY2 (dashed line)
20. GNB1 leads to PIK3R1 {P} (dashed line)
21. ADCY2 leads to cAMP (dashed line)
22. cAMP leads to RAP1A {GTP} (dashed line)
23. cAMP leads to RAP1B {GTP} (dashed line)
24. cAMP leads to PKA (dashed line)
25. RAP1B {GTP} leads to AKT1 {P} (dashed line)
26. AKT1 {P} leads to MTOR {P} (dashed line)
27. MTOR {P} leads to RPS6KB1 {P} (dashed line)
28. RPS6KB1 {P} leads to RPS6 (IL-4 leads to interaction of IL-4R alpha conseved motif ITIM with SHP-1.)
29. PKA leads to HRAS (dashed line)
30. PKA leads to RHOA (IGF1R) (dashed line)
31. PKA leads to RAP1GAP {P} (dashed line)
32. PKA leads to MYL12B {DeP} (dashed line)
33. PKA leads to CDK4 {P} (dashed line)
34. PKA leads to CDK2 {P} (dashed line)
35. PKA leads to PKA (dashed line)
36. HRAS leads to RALGDS
37. HRAS leads to RAF1
38. CDK4 {P} leads to CCND3
39. CCND3 leads to CDK4 {P} (dashed line)
40. CDK4 {P} leads to RB1 {P}
41. RB1 {P} -> E2F1 RNA (transcription/translation)
42. CDK2 {P} leads to CCNE1
43. CCNE1 leads to CDK2 {P} (dashed line)
44. PKA leads to CREB1 {P} (dashed line)
45. CREB1 {P} -> TTF2 RNA (transcription/translation)
46. CREB1 {P} -> TTF1 RNA (transcription/translation)
47. CREB1 {P} -> PAX8 RNA (transcription/translation)
48. SRC {p} leads to SRC {p}
49. GNAQ {GTP} leads to PLCB1 (dashed line)
50. KCNIP3 leads to TSHR
51. PIK3R2 leads to PIK3CA
52. PIK3CA leads to PIP3 (dashed line)
53. PIK3CA leads to HRAS
54. PIK3CA leads to PDPK1 {P} (dashed line)
55. PIP3 leads to PIP2 (dashed line)
56. PIP2 leads to IP3 + DAG (promoted by PLCB1; dashed line)
57. PDPK1 {P} leads to AKT1 {P} (dashed line)
58. DAG leads to PRKCZ (RBL2) (dashed line)
59. PRKCZ (RBL2) leads to PLD1 (dashed line)
60. PRKCZ (RBL2) leads to RPS6KA1 {P} (dashed line)
61. CDKN1B leads to CDK4 {P}
62. CDKN1B leads to CDK2 {P}
63. APEX1 leads to APEX1 (dashed line)
64. APEX1 leads to PAX8 RNA (dashed line)
65. BRAF leads to MAP2K6 {P} (dashed line; IL-4 induces the Jak3-mediated phosphorylation and nuclear migration of STAT1, STAT3, and STAT5 in Spleen CD8+ T cells.)
66. MAP2K6 {P} leads to MAPK14 {P} (dashed line)
67. MAP2K1 {P} leads to MAPK1 {P} (dashed line)
68. (MAPK3 {P}, MAPK1 {P}) -> FOS RNA (transcription/translation)
69. (MAPK3 {P}, MAPK1 {P}) -> MYC RNA (transcription/translation)
70. MAPK3 {P} -> JUN RNA (transcription/translation)
71. CCND3 -> EGR1 RNA (transcription/translation)

Gene products (66): CCND3, MAP2K1, MAPK3, PIK3R2, BRAF, EGR1, STAT1, PAX8, CGA, RAF1, MYC, SCRIB, JUN, HRAS, TTF2, KCNIP3, TTF1, GNB1, GNG2, TSHB, E2F1, FOS, TSHR, STAT3, PDPK1, PIK3CA, PIK3R1, CDK2, SRC, MAP2K3, MAP2K6, AKT1, RBL2, RPS6KB1, MAPK1, RB1, CREB1, PDE4D, GNAI1, GNA13, GNAI2, GNA12, GNAO1, GNAQ, GNAI3, MYL12B, RALGDS, GNAS, JAK2, JAK1, RPS6, MTOR, ADCY2, ADCY3, CDK4, RPS6KA1, PLD1, PLCB1, RAP1B, RAP1A, IGF1R, CCNE1, MAPK14, CDKN1B, RAP1GAP, APEX1

This is the pathway: Thyroid stimulating hormone (TSH) signaling
Homo sapiens pathway, WikiPathways WP2032
Classified as: thyroid-stimulating hormone signaling pathway

Human thyroid-stimulating hormone (TSH) is a glycoprotein hormone secreted from the anterior pituitary lobe, which plays an important physiological role in the regulation of the hypothalamus-pituitary-thyroid axis by stimulating production and secretion of the thyroid hormone from the thyroid gland and – on a longer time scale – growth and differentiation of thyrocytes. TSH binds to TSH receptor which is a member of the G protein-coupled receptor superfamily of integral membrane proteins. TSH exerts its action through various signaling cascades such as cAMP cascade and the phospholipase C beta-mediated inositol phosphate generation. Further, it will give signaling to NF-kappa B, mitogen activated protein kinases, protein kinase C modules. 


NetPath is a collaborative project between PandeyLab at Johns Hopkins University and the Institute of Bioinformatics. If you use this pathway, please cite the NetPath website until the pathway is published.

Proteins on this pathway have targeted assays available via the CPTAC Assay Portal.

Diagram labels: TSH signal transduction pathway; LEGEND; Protein; mRNA; Enzyme Complex; Auto catalysis; Acetylation; Proteolytic cleavage; Induced catalysis; Induced activation; Small molecule; Molecule; Translocation; Plasma membrane; Cytoplasm; Extracellular; Endosome; Endoplasmic reticulum; Golgi apparatus; Mitochondrion; Nucleus; Cell proliferation
References:
- Kandasamy K et al. (2010) NetPath: a public resource of curated signal transduction pathways. Genome Biol. PMID 20067622
- Telikicherla D et al. (2011) A comprehensive curated resource for follicle stimulating hormone signaling. BMC Res Notes. PMID 21996254